Rasgrp3 (MGI:MGI:3028579)
Organism: Mus musculus
Type: Gene Ontology causal activity model

Annotated activities:
- Rasgrp3 has guanyl-nucleotide exchange factor activity [PMID 15545601]
- Rasgrp3 has kinase binding; input Dgki [PMID 15894621]
- Rasgrp3 acts causally upstream of or within regulation of GTPase activity [PMID 15545601]
- Rasgrp3 acts causally upstream of or within Ras protein signal transduction [PMID 15545601]
- Rasgrp3 has small GTPase binding [PMID 15545601]
- Rasgrp3 has small GTPase binding; input Rap1a [PMID 15894621]
Other statements:
- Rasgrp3 (located in cytoplasm) [PMID 15545601]
- Rasgrp3 (located in perinuclear region of cytoplasm) [PMID 15894621]
- Rasgrp3 (part of guanyl-nucleotide exchange factor complex) [PMID 15894621]